TFTC complex (TATA-binding protein-free TAF-II-containing complex) 3

Organism: Homo sapiens

Subunits
Ataxin-7 (ATXN7, UniProt O15265). Acts as component of the STAGA transcription coactivator-HAT complex. Mediates the interaction of STAGA complex with the CRX and is involved in CRX-dependent gene activation. Necessary for microtubule cytoskeleton stabilization.
Histone acetyltransferase KAT2A (KAT2A, UniProt Q92830), EC 2.3.1.48. Functions as a histone acetyltransferase (HAT) to promote transcriptional activation. Acetylation of histones gives a specific tag for epigenetic transcription activation. Has significant histone acetyltransferase activity with core histones, but not with nucleosome core particles. In case of HIV-1 infection, it is recruited by the viral protein Tat. Regulates Tat's transactivating activity and may help inducing chromatin remodeling of proviral genes. Component of the ATAC complex, a complex with histone acetyltransferase activity on histones H3 and H4.
Splicing factor 3B subunit 3 (SF3B3, UniProt Q15393). Subunit of the splicing factor SF3B required for 'A' complex assembly formed by the stable binding of U2 snRNP to the branchpoint sequence (BPS) in pre-mRNA. Sequence independent binding of SF3A/SF3B complex upstream of the branch site is essential, it may anchor U2 snRNP to the pre-mRNA. May also be involved in the assembly of the 'E' complex. Belongs also to the minor U12-dependent spliceosome, which is involved in the splicing of rare class of nuclear pre-mRNA intron.
Transcription initiation protein SPT3 homolog (SUPT3H, UniProt O75486). Probable transcriptional activator.
Transcriptional adapter 3 (TADA3, UniProt O75528). Functions as a component of the PCAF complex. The PCAF complex is capable of efficiently acetylating histones in a nucleosomal context. The PCAF complex could be considered as the human version of the yeast SAGA complex. Also known as a coactivator for p53/TP53-dependent transcriptional activation. Component of the ATAC complex, a complex with histone acetyltransferase activity on histones H3 and H4.
Transcription initiation factor TFIID subunit 10 (TAF10, UniProt Q12962). TAFs are components of the transcription factor IID (TFIID) complex, PCAF histone acetylase complex and TBP-free TAFII complex (TFTC). TIIFD is a multimeric protein complex that plays a central role in mediating promoter responses to various activators and repressors.
Transcription initiation factor TFIID subunit 12 (TAF12, UniProt Q16514). TAFs are components of the transcription factor IID (TFIID) complex, PCAF histone acetylase complex and TBP-free TAFII complex (TFTC). TAFs components-TIIFD are essential for mediating regulation of RNA polymerase transcription.
Transcription initiation factor TFIID subunit 2 (TAF2, UniProt Q6P1X5). Transcription factor TFIID is one of the general factors required for accurate and regulated initiation by RNA polymerase II. TFIID is a multimeric protein complex that plays a central role in mediating promoter responses to various activators and repressors. It requires core promoter-specific cofactors for productive transcription stimulation. TAF2 stabilizes TFIID binding to core promoter.
Transcription initiation factor TFIID subunit 4 (TAF4, UniProt O00268). Makes part of TFIID is a multimeric protein complex that plays a central role in mediating promoter responses to various activators and repressors. Potentiates transcriptional activation by the AF-2S of the retinoic acid, vitamin D3 and thyroid hormone
Transcription initiation factor TFIID subunit 5 (TAF5, UniProt Q15542). TAFs are components of the transcription factor IID (TFIID) complex, PCAF histone acetylase complex and TBP-free TAFII complex (TFTC). TAFs components-TIIFD are essential for mediating regulation of RNA polymerase transcription. TAF5/TAFII100 interacts strongly with the histone H4-related TAF6/TAFII80 and the histone H3-related TAF9/TAFII31, as well as a stable complex comprised of both TAF5/TAFII80 and TAF6/TAFII31. Apparently weaker interactions of TAF5/TAFII100 with TBP, TAF1/TAFII250, TAF11/TAFII28, and TAF12/TAFII20, but not TAF7/TAFII55, also have been observed.
TAF5-like RNA polymerase II p300/CBP-associated factor-associated factor 65 kDa subunit 5L (TAF5L, UniProt O75529). Functions as a component of the PCAF complex. The PCAF complex is capable of efficiently acetylating histones in a nucleosomal context. The PCAF complex could be considered as the human version of the yeast SAGA complex.
Transcription initiation factor TFIID subunit 6 (TAF6, UniProt P49848). TAFs are components of the transcription factor IID (TFIID) complex, PCAF histone acetylase complex and TBP-free TAFII complex (TFTC). TIIFD is multimeric protein complex that plays a central role in mediating promoter responses to various activators and repressors.
TAF6-like RNA polymerase II p300/CBP-associated factor-associated factor 65 kDa subunit 6L (TAF6L, UniProt Q9Y6J9). Functions as a component of the PCAF complex. The PCAF complex is capable of efficiently acetylating histones in a nucleosomal context. The PCAF complex could be considered as the human version of the yeast SAGA complex.
Transcription initiation factor TFIID subunit 7 (TAF7, UniProt Q15545). Functions as a component of the DNA-binding general transcription factor complex TFIID, a multimeric protein complex that plays a central role in mediating promoter responses to various activators and repressors. Present in both of the previously described TFIID species which either lack or contain TAFII30 (TFIID alpha and TFIID beta respectively).
Transcription initiation factor TFIID subunit 9 (TAF9, UniProt Q16594). Essential for cell viability. TAF9 and TAF9B are involved in transcriptional activation as well as repression of distinct but overlapping sets of genes. May have a role in gene regulation associated with apoptosis. TAFs are components of the transcription factor IID (TFIID) complex, the TBP-free TAFII complex (TFTC), the PCAF histone acetylase complex and the STAGA transcription coactivator-HAT complex. TFIID or TFTC are essential for the regulation of RNA polymerase II-mediated transcription.
Transcription initiation factor TFIID subunit 9B (TAF9B, UniProt Q9HBM6). Essential for cell viability. TAF9 and TAF9B are involved in transcriptional activation as well as repression of distinct but overlapping sets of genes. May have a role in gene regulation associated with apoptosis. TAFs are components of the transcription factor IID (TFIID) complex, the TBP-free TAFII complex (TFTC), the PCAF histone acetylase complex and the STAGA transcription coactivator-HAT complex. TFIID or TFTC are essential for the regulation of RNA polymerase II-mediated transcription.
Transformation/transcription domain-associated protein (TRRAP, UniProt Q9Y4A5). Adapter protein, which is found in various multiprotein chromatin complexes with histone acetyltransferase activity (HAT), which gives a specific tag for epigenetic transcription activation. Component of the NuA4 histone acetyltransferase complex which is responsible for acetylation of nucleosomal histones H4 and H2A. Plays a central role in MYC transcription activation, and also participates in cell transformation by MYC. Required for p53/TP53-, E2F1- and E2F4-mediated transcription activation. Also involved in transcription activation mediated by the adenovirus E1A, a viral oncoprotein that deregulates transcription of key genes. Probably acts by linking transcription factors such as E1A, MYC or E2F1 to HAT complexes such as STAGA thereby allowing transcription activation. Probably not required in the steps following histone acetylation in processes of transcription activation. May be required for the mitotic checkpoint and normal cell cycle progression. Component of a SWR1-like complex that specifically mediates the removal of histone H2A.Z/H2AFZ from the nucleosome.